dimeric 9-hydroxyrubrofusarin-fuscofusarin (cpd34071) in ModelSEED biochemistry

formula C30H16O12, charge -4, mass 572.481; SMILES C=c1cc([O-])c2c(O)c3c(=O)c(=c4c(OC)c([O-])c5cc6oc(=C)cc([O-])c6c(O)c5c4=O)c(OC)c([O-])c3cc2o1; InChIKey SMBBJMPBESKHOP-UHFFFAOYSA-J

MetaCyc CPD-18249

Formed in:
- O2 + NADH-P-OR-NOP + fuscofusarin <=> H2O + NAD-P-OR-NOP + dimeric 9-hydroxyrubrofusarin-fuscofusarin (rxn40754)
Consumed in:
- H+ + NAD-P-OR-NOP + dimeric 9-hydroxyrubrofusarin-fuscofusarin <=> NADH-P-OR-NOP + 5-hydroxy-7-(5-hydroxy-8-methoxy-2-methyl-4,6,9-trioxobenzo[g]chromen-7-yl)-8-methoxy-2-methylbenzo[g]chromene-4,6,9-trione (rxn42991)